Picrasin A
KEGG compound C17049
Also called: Nigakilactone G

Properties:
* Formula: C26H34O8
* Exact mass: 474.2254
* Mol weight: 474.54

Classification:
* Phytochemical compounds > Terpenoids > Triterpenoids (C30) > Dammarenes

Cross-references:
* CAS: 27368-79-2
* PubChem: 96023527
* ChEBI: 80889
* J-GLOBAL: J37.117C
